Pathway figure: High-fat diet (HFD) and energy-restricted diet modulate the function of hematopoietic stem cells (HSCs)
Paper: The influence of high-fat diet and energy-restricted diet on hematopoietic stem cells: mechanisms and implications. Zhi’an Chen, et al. Front Immunol. 2025;16(NA). PMC12162297, F2
Candidate Homo sapiens genes, from OCR of the figure and alias matching: IGF1, SZT2, TSC1

Caption: High-fat diet (HFD) and energy-restricted diet modulate the function of hematopoietic stem cells (HSCs). (A): HFD causes HSCs to leave their quiescent state and generate myeloid differentiation. HFD feeding during pregnancy leads to impaired engraftment capacity and decreased numbers of HSPCs in offspring. (B): Dietary restriction (DR) promotes the self-renewal of aging HSCs by reducing serum insulin-like growth factor-1 (IGF-1) levels and inhibiting the mitochondrial unfolded protein response (UPRmt). DR downregulates lymphoid-specific gene expression, which can lead to an increased myeloid differentiation of HSCs. (C): Severe energy-restricted diet (SERD) leads to a reduction in the number of bone marrow (BM) cells and erythroid progenitor cells, resulting in BM atrophy and suppression of hematopoiesis. The absence of the seizure threshold 2 (SZT2) and tuberous sclerosis complex 1 (TSC1) leads to the activation of reactive oxygen species (ROS) and mechanistic targeting of rapamycin complex 1 (mTORC1) signaling pathways, which causes depletion of HSCs. (Created by Figdraw)
